(N-acetylgalactosaminyl)2-(glucosaminyl)N-acetylgalactosaminyl-(N-acetylgalactosaminyl)2- N,N'-diacetylbacillosaminyl-diphospho-di-trans,octa-cis-undecaprenol (cpd24255) in ModelSEED biochemistry

formula C111H181N7O41P2, charge -2, mass 2331.0; SMILES CC(=O)N[C@H]1[C@@H](O[C@@H]2[C@@H](NC(C)=O)[C@@H](OP(=O)([O-])OP(=O)([O-])OC/C=C(/C)CC/C=C(/C)CC/C=C(/C)CC/C=C(/C)CC/C=C(/C)CC/C=C(/C)CC/C=C(/C)CC/C=C(\C)CC/C=C(\C)CC/C=C(\C)CCC=C(C)C)O[C@H](C)[C@H]2NC(C)=O)O[C@H](CO)[C@H](O[C@H]2O[C@H](CO)[C@H](O[C@@H]3O[C@H](CO)[C@H](O[C@H]4O[C@H](CO)[C@H](O[C@@H]5O[C@H](CO)[C@H](O)[C@H](O)[C@H]5NC(C)=O)[C@H](O)[C@H]4NC(C)=O)[C@H](O[C@@H]4O[C@H](CO)[C@@H](O)[C@H](O)[C@H]4O)[C@H]3NC(C)=O)[C@H](O)[C@H]2NC(C)=O)[C@@H]1O; InChIKey UNWLHBGOABGYBQ-DZBHWJKISA-L

Synonyms: (N-acetylgalactosaminyl)2-(glucosyl)-(N-acetylgalactosaminyl)3- N,N'-diacetylbacillosaminyl-diphospho-tri-trans,hepta-cis-undecaprenol; GalNAc-alpha1,4-GalNAc-alpha1,4-(Glcbeta1,3)-GalNAc-alpha1,4-GalNAc-alpha1,4-GalNAc-alpha1,3-Bac-alpha1-PP-Und; N-acetylgalactosaminyl-alpha1,4-N-acetylgalactosaminyl-alpha1,4-[glucosyl-beta1,3]-N-acetylgalactosaminyl-alpha1,4-N-acetylgalactosaminyl-alpha1,4-N-acetylgalactosaminyl-alpha1,3-N,N'-diacetylbacillosaminyl-alpha1-diphospho-tri-trans,hepta-cis-undecaprenol

MetaCyc CPD-14259

Formed in:
- UDP-glucose + (N-acetylgalactosaminyl)5-N,N'-diacetylbacillosaminyl-diphospho-di-trans,octa-cis-undecaprenol <=> UDP + H+ + (N-acetylgalactosaminyl)2-(glucosaminyl)N-acetylgalactosaminyl-(N-acetylgalactosaminyl)2- N,N'-diacetylbacillosaminyl-diphospho-di-trans,octa-cis-undecaprenol (rxn23527, EC 2.4.1.-, 2.4.1.293)
- H2O [inside] + ATP [inside] + (N-acetylgalactosaminyl)2-(glucosaminyl)N-acetylgalactosaminyl-(N-acetylgalactosaminyl)2- N,N'-diacetylbacillosaminyl-diphospho-di-trans,octa-cis-undecaprenol [inside] => ADP [inside] + Phosphate [inside] + H+ [inside] + (N-acetylgalactosaminyl)2-(glucosaminyl)N-acetylgalactosaminyl-(N-acetylgalactosaminyl)2- N,N'-diacetylbacillosaminyl-diphospho-di-trans,octa-cis-undecaprenol [outside] (rxn59285)
Consumed in:
- (N-acetylgalactosaminyl)2-(glucosaminyl)N-acetylgalactosaminyl-(N-acetylgalactosaminyl)2- N,N'-diacetylbacillosaminyl-diphospho-di-trans,octa-cis-undecaprenol + Protein-L-Asparagine <=> H+ + Bactoprenyl diphosphate + Protein-heptasaccharide-L-asn (rxn23537, EC 2.4.1.-)
- (N-acetylgalactosaminyl)2-(glucosaminyl)N-acetylgalactosaminyl-(N-acetylgalactosaminyl)2- N,N'-diacetylbacillosaminyl-diphospho-di-trans,octa-cis-undecaprenol + Protein-L-Asparagine <=> H+ + tritrans,heptacis-Undecaprenyl diphosphate + Protein-heptasaccharide-L-asn (rxn42557, EC 2.4.99.19)